Treatment of Castration-Resistant Prostate Cancer (SBML model, repository sybila/biodivine-boolean-models)

Publication: PMID 28361666

Background: Prostate cancer is one of the most prevalent cancers in males in the United States and amongst the leading causes of cancer related deaths. A particularly virulent form of this disease is castration-resistant prostate cancer (CRPC), where patients no longer respond to medical or surgical castration. CRPC is a complex, multifaceted and heterogeneous malady with limited standard treatment options.Results: The growth and progression of prostate cancer is a complicated process that involves multiple pathways. The signaling network comprising the integral constituents of the signature pathways involved in the development and progression of prostate cancer is modeled as a combinatorial circuit. The failures in the gene regulatory network that lead to cancer are abstracted as faults in the equivalent circuit and the Boolean circuit model is then used to design therapies tailored to counteract the effect of each molecular abnormality and to propose potentially efficacious combinatorial therapy regimens. Furthermore, stochastic computational modeling is utilized to identify potentially vulnerable components in the network that may serve as viable candidates for drug development. Conclusion: The results presented herein can aid in the design of scientifically well-grounded targeted therapies that can be employed for the treatment of prostate cancer patients.

Compartments: extracellular; cytosol

Species
- NKX3.1 [extracellular]: symbol S_4; fixed. Prostate homeobox gene Uniprot ID: Q99801 Gene: NKX3-1 Gene ID: 4824
- Cixutumumab [extracellular]: symbol S_8; fixed. Cixutumumab is a known IGFR1 inhibitor.
- BKM120 [extracellular]: symbol S_10; fixed. BKM120 also known as buparlisib is a known inhibitor of PIK3CA.
- Lapatinib [extracellular]: symbol S_19; fixed. Lapatinib is a known inhibitor of ERBB2 adn EGFR. However, cancer cells have been know to acquire resistance to it.
- NRG1 [extracellular]: symbol S_22; fixed. Neuregulin 1 Uniprot ID: Q02297 Gene: NRG1 Gene ID: 3084
- PTEN [extracellular]: symbol S_23; fixed. Phosphatase and tensin homolog Uniprot ID: P60484 Gene Name: PTEN Gene ID: 5728
- HBEGF [extracellular]: symbol S_25; fixed. Heparin binding EGF-like growth factor Uniprot ID: Q99075 Gene Name: HBEGF Gene ID: 1839
- Androgens [extracellular]: symbol S_28; fixed. This node referes to sex hormones that are responsible for male traits. Testosterone is the most important one.
- AZD5363 [extracellular]: symbol S_33; fixed. Pyrrolopyrimidine derivative and ATP-competitive inhibitor of all AKT kinases.
- Enzalutamide [extracellular]: symbol S_34; fixed. Enzalutamide is a drug that target/inhibit the androgen receptor.
- IGF [extracellular]: symbol S_36; fixed. Insulin-like growth factor Uniprot ID: P05019 Gene: IGF1 Gene ID: 3479
- Temsirolimus [extracellular]: symbol S_38; fixed. Temsirolimus is a known inhibitor of mTOR.
- EGF [extracellular]: symbol S_41; fixed. Epidermal Growth Factor Uniprot ID: P01133 Gene Name: EGF Gene ID: 1950
- AZD6244 [extracellular]: symbol S_42; fixed. This is a drug that is an inhibitor of MEK1.
- EFGR [cytosol]: symbol S_1; initial 0; levels 0-1. Epidermal growth factor receptor (equivalent to EGFR). Gene: EGFR UniProt ID: P00533 Gene ID: 1956
- AR/AR [cytosol]: symbol S_2; initial 0; levels 0-1. Androgen Receptor Dimer
- CDK2-Cyclin E [cytosol]: symbol S_3; initial 0; levels 0-1. Cyclin Dependent kinase 2 - Cyclin E complex Gene: CDK2/CCNE1 UniProt ID: P24941/P24864 Gene ID: 1017/898
- GRB2/SOS [cytosol]: symbol S_5; initial 0; levels 0-1. growth factor receptor bound protein-2 bound to SOS Gene: GRB2/SOS1 UniProt ID: P62993/Q07889 Gene ID: 2885/6654
- BCL2 [cytosol]: symbol S_6; initial 0; levels 0-1. B-cell lymphoma 2 Gene Name: BCL2 Uniprot ID: P10415 Gene ID: 596
- SP1 [cytosol]: symbol S_7; initial 0; levels 0-1. Specificity protein 1 Gene: SP1 UniProt ID: P08047 Gene ID: 6667
- PSA [cytosol]: symbol S_9; initial 0; levels 0-1. Prostate specific antigen Uniprot ID: P07288 Gene: KLK3 Gene ID: 354
- PIP3 [cytosol]: symbol S_11; initial 0; levels 0-1. Phosphoinositide-3,4,5-trisphosphate
- MEK1 [cytosol]: symbol S_12; initial 0; levels 0-1. Mitogen - Activated Protein Kinase Kinase 1 Gene Name: MAP2K1 Uniprot ID: Q02750 Gene ID: 5064
- IRS1 [cytosol]: symbol S_13; initial 0; levels 0-1. Insulin Receptor Substrate Uniprot ID: P35568 Gene Name: IRS1 Gene ID: 3667
- TSC 1/2 [cytosol]: symbol S_14; initial 0; levels 0-1. Tuberous sclerosis complex heterodimer Uniprot ID: Q92574/P49815 Gene Name: TSC1/TSC2 Gene ID: 7248/7249
- mTOR [cytosol]: symbol S_15; initial 0; levels 0-1. Mammalian Target of Rapamycin Uniprot ID: P42345 Gene Name: MTOR Gene ID: 2475
- PDPK1 [cytosol]: symbol S_16; initial 0; levels 0-1. 3-Phosphoinositide dependent protein kinase-1 Uniprot ID: O15530 Gene Name: PDPK1 Gene ID: 5170
- Ras [cytosol]: symbol S_17; initial 0; levels 0-1. small G-protein Uniprot ID: P01112 Gene ID: 3265 Gene Name: RAS
- IGFR1A/B [cytosol]: symbol S_18; initial 0; levels 0-1. Insulin-like growth factor-1 receptors A and B
- RP6SKB1 [cytosol]: symbol S_20; initial 0; levels 0-1. Ribosomal protein S6 kinase beta-1 Gene Name: RPS6KB1 Uniprot ID: P23443 Gene ID: 6198
- SRF - ELK1 [cytosol]: symbol S_21; initial 0; levels 0-1. Uniprot ID: P11831/P19419 Serum Response Factor - cofactor (ELK1) Gene: SRF/ELK1 Gene ID: 6722/2002
- AR/HSP [cytosol]: symbol S_24; initial 0; levels 0-1. Androgen Receptor/ Heat Shock Protein
- ERK1/2 [cytosol]: symbol S_26; initial 0; levels 0-1. Extracellular adjusting protein kinase1 and 2 Uniprot ID: P27361 /P28482 Gene Name: MAPK3/MAPK1 Gene ID: 5595/5594
- p21 [cytosol]: symbol S_27; initial 0; levels 0-1. Cyclin-dependent kinase inhibitor 1A Gene Name: CDKN1A Uniprot ID: P38936 Gene ID: 1026
- Raf [cytosol]: symbol S_29; initial 0; levels 0-1. Proto-oncogene c-RAF Gene Name: RAF1 Uniprot ID: P04049 Gene ID: 5894
- RHEB [cytosol]: symbol S_30; initial 0; levels 0-1. Monomeric ras homolog Uniprot ID: Q15382 Gene Name: RHEB Gene ID: 6009
- BAD [cytosol]: symbol S_31; initial 0; levels 0-1. BCL2-associated agonist of cell death Gene Name: BAD Uniprot ID: Q92934 Gene ID: 572
- EGFR/ERBB2 [cytosol]: symbol S_32; initial 0; levels 0-1. Epidermal growth factor receptor / homologous receptor (HER2/neu) Gene: EGFR/ERBB2 UniProt ID: P00533/P04626 Gene ID: 1956/2064
- PIK3CA [cytosol]: symbol S_35; initial 0; levels 0-1. Lipid Kinase Uniprot ID: P42336 Gene Name: PIK3CA Gene ID: 5290
- AKT [cytosol]: symbol S_37; initial 0; levels 0-1. Protein Kinase B Gene Name: AKT1 Uniprot ID: P31749 Gene ID: 207
- TMPRSS2 [cytosol]: symbol S_39; initial 0; levels 0-1. Transmembrane protease serine 2 Uniprot ID: O15393 Gene: TMPRSS2 Gene ID: 7113
- ERBB2/3 [cytosol]: symbol S_40; initial 0; levels 0-1. Receptor Tyrosine Kinases erbB-2/ erbB-3 Uniprot ID: P04626/P21860 Gene Name: ERBB2/ERBB3 Gene ID: 2064/2065

Logical rules
- EFGR [cytosol]: level 1 if S_41 = 1 or S_25 = 1; otherwise 0
   inputs: EGF [extracellular] (activates), HBEGF [extracellular] (activates)
   EGF and HBEGR are positive regulators of EFGR.
- AR/AR [cytosol]: level 1 if S_37 = 1 or S_24 = 1; otherwise 0
   inputs: AKT [cytosol] (activates), AR/HSP [cytosol] (activates)
   AKT and AR/HSP are positive regulators of AR/AR.
- CDK2-Cyclin E [cytosol]: level 1 if not (S_27 = 1); otherwise 0
   inputs: p21 [cytosol] (inhibits)
   p21 is a negative regulator of CDK2-CyclinE.
- GRB2/SOS [cytosol]: level 1 if S_1 = 1 and not (S_19 = 1) or S_32 = 1 and not (S_19 = 1) or S_18 = 1 or S_40 = 1 and not (S_19 = 1); otherwise 0
   inputs: EFGR [cytosol] (activates), ERBB2/3 [cytosol] (activates), IGFR1A/B [cytosol] (activates), EGFR/ERBB2 [cytosol] (activates), Lapatinib [extracellular] (inhibits)
   EFGR, EGFR/ERBB2, ERBB2/3, and IGFR1A/B are positive regulators of GRB2/SOS. Lapatinib inhibits EGFR/ErbB2 signaling.
- BCL2 [cytosol]: level 1 if not (S_31 = 1); otherwise 0
   inputs: BAD [cytosol] (inhibits)
   BAD is a negative regulator for BCL2.
- SP1 [cytosol]: level 1 if S_26 = 1; otherwise 0
   inputs: ERK1/2 [cytosol] (activates)
   ERK1/2 is a positive regulator of SP1.
- PSA [cytosol]: level 1 if S_2 = 1 and not (S_34 = 1); otherwise 0
   inputs: Enzalutamide [extracellular] (inhibits), AR/AR [cytosol] (activates)
   AR/AR is a positive regulator of PSA. Enzalutamide is an androgen receptor signaling inhibitor.
- PIP3 [cytosol]: level 1 if S_35 = 1 and not (S_23 = 1); otherwise 0
   inputs: PTEN [extracellular] (inhibits), PIK3CA [cytosol] (activates)
   PIK3KA activates PIP3. PTEN inhibits PIP3.
- MEK1 [cytosol]: level 1 if S_29 = 1; otherwise 0
   inputs: Raf [cytosol] (activates)
   Raf activates MEK1.
- IRS1 [cytosol]: level 1 if S_18 = 1 and not (S_8 = 1); otherwise 0
   inputs: IGFR1A/B [cytosol] (activates), Cixutumumab [extracellular] (inhibits)
   IGFR1A/B activates IRS1. Cixutumumab inhibits IRS1 activation.
- TSC 1/2 [cytosol]: level 1 if not (S_37 = 1 and not (S_33 = 1)); otherwise 0
   inputs: AKT [cytosol] (inhibits), AZD5363 [extracellular] (inhibits)
   AKT is a negative regulator of TSC 1/2. AZD5363 is an AKT inhibitor.
- mTOR [cytosol]: level 1 if S_30 = 1; otherwise 0
   inputs: RHEB [cytosol] (activates)
   RHEB is a positive regulator of mTOR.
- PDPK1 [cytosol]: level 1 if S_11 = 1; otherwise 0
   inputs: PIP3 [cytosol] (activates)
   PDPK1 activates PIP3.
- Ras [cytosol]: level 1 if S_5 = 1; otherwise 0
   inputs: GRB2/SOS [cytosol] (activates)
   GRB2/SOS is a positive regulator of Ras.
- IGFR1A/B [cytosol]: level 1 if S_36 = 1; otherwise 0
   inputs: IGF [extracellular] (activates)
   IGF activates IGFR1A/B.
- RP6SKB1 [cytosol]: level 1 if S_26 = 1 or S_15 = 1 and not (S_38 = 1) or S_16 = 1; otherwise 0
   inputs: ERK1/2 [cytosol] (activates), Temsirolimus [extracellular] (inhibits), mTOR [cytosol] (activates), PDPK1 [cytosol] (activates)
   ERK1/2, mTOR, and PDPK1 are positive regulators of RP6SKB1. Temsirolimus is a mTOR inhibitor.
- SRF - ELK1 [cytosol]: level 1 if S_26 = 1 and S_20 = 1; otherwise 0
   inputs: ERK1/2 [cytosol] (activates), RP6SKB1 [cytosol] (activates)
   ERK1/2 with RP6SKB1 activates SRF-ELK1.
- AR/HSP [cytosol]: level 1 if S_28 = 1; otherwise 0
   inputs: Androgens [extracellular] (activates)
- ERK1/2 [cytosol]: level 1 if S_12 = 1 and not (S_42 = 1); otherwise 0
   inputs: AZD6244 [extracellular] (inhibits), MEK1 [cytosol] (activates)
   MEK1 is a positive regulator if ERK1/2. AZD6244 s an inhibitor of MAPK/ERK kinase 1/2.
- p21 [cytosol]: level 1 if not (S_37 = 1); otherwise 0
   inputs: AKT [cytosol] (inhibits)
   AKT is a negative regulator of p21.
- Raf [cytosol]: level 1 if S_17 = 1 or S_35 = 1 and not (S_10 = 1); otherwise 0
   inputs: BKM120 [extracellular] (inhibits), PIK3CA [cytosol] (activates), Ras [cytosol] (activates)
   Ras and PIK3CA are positive regulators of Raf. BKM120 is a PI3K inhibitor.
- RHEB [cytosol]: level 1 if not (S_14 = 1); otherwise 0
   inputs: TSC 1/2 [cytosol] (inhibits)
   TSC 1/2 is a negative regulator of RHEB.
- BAD [cytosol]: level 1 if not (S_20 = 1 or S_37 = 1); otherwise 0
   inputs: AKT [cytosol] (inhibits), RP6SKB1 [cytosol] (inhibits)
   AKT and RP6SKB1 are negative regulators of BAD.
- EGFR/ERBB2 [cytosol]: level 1 if S_41 = 1; otherwise 0
   inputs: EGF [extracellular] (activates)
   EGF activates EGFR/ERBB2
- PIK3CA [cytosol]: level 1 if S_40 = 1 or S_17 = 1 or S_13 = 1; otherwise 0
   inputs: ERBB2/3 [cytosol] (activates), IRS1 [cytosol] (activates), Ras [cytosol] (activates)
   ERBB2/3, IRS1, and Ras are positive regulators of PIK3CA.
- AKT [cytosol]: level 1 if S_23 = 1 and not (S_4 = 1) and not (S_16 = 1) or S_16 = 1 or S_4 = 1 and not (S_23 = 1) and not (S_16 = 1) or not (S_4 = 1 or S_23 = 1 or S_16 = 1); otherwise 0
   inputs: NKX3.1 [extracellular] (dual effect), PTEN [extracellular] (dual effect), PDPK1 [cytosol] (dual effect)
   NKX3 and PTEN are negative regulators of AKT. PDPK1 is a positive regulator of AKT. PTEN and NKX3.1 are listed as positive regulators in order to match the Boolean logic AKT= (NOT NKX3.1) OR (NOT PTEN) OR (PDPK1). Setting PTEN and NKX3.1 as positive regualtors with the condition that the other two nodes are inactive enables an equivalent activity to the equation stated in the paper.
- TMPRSS2 [cytosol]: level 1 if S_2 = 1 and not (S_34 = 1); otherwise 0
   inputs: Enzalutamide [extracellular] (inhibits), AR/AR [cytosol] (activates)
   AR/AR is a positive regulator of TMPRSS2. Enzalutamide is an androgen receptor signaling inhibitor.
- ERBB2/3 [cytosol]: level 1 if S_22 = 1; otherwise 0
   inputs: NRG1 [extracellular] (activates)
   NRG1 activates ERBB2/3.